Potassium Dichromate (part 1 of 3)
Rattus norvegicus, Comparative Toxicogenomics Database, MeSH D011192

Potassium Dichromate results in increased expression of protein:
- Actg1, Anxa1, Cryab, Erp29, Ftl1, Gapdh, Glud1, Hspa9, Hspd1, Hspe1, Hsph1, Oat, Odf2, P4ha2, Pgk1, Phb1, Phgdh, Ppia, Tp53 (PMID 18563748)
- Aifm1, Dnmt3a, Dnmt3b (PMID 37931768)
- Bad, Bax (PMID 21262251)
- Becn1, Tfrc (PMID 36416502)
- Havcr1, Nos2 (PMID 18441258)
- Bbc3 (PMID 26348139)
- Cd68 (PMID 30578656)
- Cyss (PMID 7686006)
- Dnm1l (PMID 32980475)
- Fshb (PMID 20079796)
- Glul (PMID 10463391)
- Kyat1 (PMID 9765069)
- Nfe2l2 (PMID 18548744)
- Ocln (PMID 19766176)
- Scarb1 (PMID 30315952)
- Tnf (PMID 25245570)

Potassium Dichromate results in decreased expression of mRNA:
- Cat, Fshr, Glrx, Gsr, Gsta4, Gstm2, Gstm1, Prdx3, Sod1, Sod2, Txn1, Txn2, Txnrd2 (PMID 23470461)
- Ccna1, Ccna2, Ccnb1, Ccnd2, Ccnd3, Cdk1, Cdk2, Pcna (PMID 26348139)
- Ar, Cldn11, Ocln (PMID 28192182)
- Hsd17b3, Igf1 (PMID 30315952)
- Rgn (PMID 18805471)

Potassium Dichromate results in decreased expression of protein:
- Bmp15, Ccna2, Ccnb1, Cdk1, Gdf9, Kit (PMID 26348139)
- Ccnd1, Khsrp, Pebp1, Rpl36a (PMID 18563748)
- Ar, Cldn11, Ocln (PMID 28192182)
- Bcl2, Bcl2l1, Mdm2 (PMID 21262251)
- Gpx4, Mtor, Slc7a11 (PMID 36416502)
- Mfn2, Ppargc1a (PMID 32980475)
- Cat (PMID 21374791)
- Cyp17a1 (PMID 30315952)
- Fshr (PMID 23470461)
- Gsr (PMID 30578656)
- Lhb (PMID 20079796)
- Pcna (PMID 37931768)

Potassium Dichromate results in increased expression of mRNA:
- Hsd3b1, Lif, Pdgfa, Scarb1 (PMID 30315952)
- Hmox1, Mt1a, Mt3 (PMID 19167472)
- Bax, Tp53 (PMID 18547707)
- Cdkn1b (PMID 26348139)
- Havcr1 (PMID 20305092)

Potassium Dichromate results in decreased activity of protein:
- Cat, G6pd, Gsr (PMID 1512015)
- Acp5, Alpl (PMID 16866188)
- Aco2 (PMID 25130536)
- Sod1 (PMID 17822687)

Potassium Dichromate affects the localization of protein:
- Bcl2, Bcl2l1 (PMID 21262251)
- Cldn2 (PMID 19766176)
- Rela (PMID 25245570)

Potassium Dichromate results in decreased phosphorylation of protein:
- Akt1, Bad (PMID 21262251)

Potassium Dichromate results in increased activity of protein:
- Casp3 (PMID 18547707)
- Cat (PMID 18508361)

Potassium Dichromate results in increased cleavage of protein:
- Casp3, Parp1 (PMID 21262251)

Potassium Dichromate results in decreased secretion of protein:
- Fshb, Lhb (PMID 28192182)

Potassium Dichromate affects the expression of protein:
- Lhcgr (PMID 30315952)
- Pcna (PMID 26348139)

Potassium Dichromate affects the localization of protein modified form:
- Mapk1, Mapk3 (PMID 21262251)

Potassium Dichromate results in increased phosphorylation of protein:
- Mapk1, Mapk3 (PMID 21262251)

Potassium Dichromate results in increased expression of:
- Mir140 (PMID 33367795)
- Xpnpep2 (PMID 25568306)

Potassium Dichromate results in increased expression of protein modified form:
- Casp3 (PMID 26348139)

Potassium Dichromate results in increased secretion of protein:
- Fshb (PMID 20203132)

Potassium Dichromate affects the expression of mRNA:
- Lhcgr (PMID 30315952)

Potassium Dichromate results in decreased expression of protein modified form:
- Mtor (PMID 36416502)

Potassium Dichromate results in increased localization of protein modified form:
- Tp53 (PMID 21262251)

Potassium Dichromate results in decreased expression of:
- Xpnpep2 (PMID 25568306)

Interactions in context:
- Curcumin inhibits the reaction [Potassium Dichromate results in decreased activity of ACO2 protein] (PMID 25130536)
- Ascorbic Acid inhibits the reaction [Potassium Dichromate results in decreased phosphorylation of AKT1 protein] (PMID 21262251)
- [Potassium Dichromate results in increased abundance of chromium hexavalent ion] which results in decreased phosphorylation of AKT1 protein (PMID 35307491)
- [Zinc co-treated with Copper co-treated with Manganese co-treated with Potassium Dichromate co-treated with Nickel co-treated with Cadmium co-treated with Lead co-treated with Mercury] affects the expression of ALB protein (PMID 30090589)
- [Potassium Dichromate results in increased abundance of chromium hexavalent ion] which affects the expression of AR protein (PMID 38532648)
- [Potassium Dichromate results in increased abundance of chromium hexavalent ion] which results in decreased expression of AR protein (PMID 33675932)
- [Potassium Dichromate results in increased abundance of chromium hexavalent ion] which results in increased expression of ATF6 protein (PMID 30974164)
- [Potassium Dichromate results in increased abundance of chromium hexavalent ion] which results in increased expression of ATG4B protein (PMID 36849043)
- [Potassium Dichromate results in increased abundance of chromium hexavalent ion] which results in increased expression of ATG5 protein (PMID 36849043)
- Ascorbic Acid inhibits the reaction [Potassium Dichromate affects the localization of BAD protein] (PMID 21262251)
- Ascorbic Acid inhibits the reaction [Potassium Dichromate results in decreased phosphorylation of BAD protein] (PMID 21262251)
- Ascorbic Acid inhibits the reaction [Potassium Dichromate results in increased expression of BAD protein] (PMID 21262251)
- Acetylcysteine inhibits the reaction [Potassium Dichromate results in increased expression of BAX mRNA] (PMID 18547707)
- Ascorbic Acid inhibits the reaction [Potassium Dichromate affects the localization of BAX protein] (PMID 21262251)
- Ascorbic Acid inhibits the reaction [Potassium Dichromate results in increased expression of BAX protein] (PMID 21262251)
- Carvedilol inhibits the reaction [Potassium Dichromate results in increased expression of BAX protein] (PMID 25245570)
- [Potassium Dichromate results in increased abundance of chromium hexavalent ion] promotes the reaction [6-chloro-2,3,4,9-tetrahydro-1H-carbazole-1-carboxamide results in increased expression of BAX protein] (PMID 35307491)
- [Potassium Dichromate results in increased abundance of chromium hexavalent ion] which results in increased expression of BAX protein (PMID 30974164, 35307491, 36849043)
- [Potassium Dichromate results in increased abundance of chromium hexavalent ion] promotes the reaction [6-chloro-2,3,4,9-tetrahydro-1H-carbazole-1-carboxamide results in increased expression of BBC3 protein] (PMID 35307491)
- [Potassium Dichromate results in increased abundance of chromium hexavalent ion] which results in increased expression of BBC3 protein (PMID 35307491)
- [6-chloro-2,3,4,9-tetrahydro-1H-carbazole-1-carboxamide co-treated with [Potassium Dichromate results in increased abundance of chromium hexavalent ion]] results in decreased expression of BCL2 protein (PMID 35307491)
- Ascorbic Acid inhibits the reaction [Potassium Dichromate results in decreased expression of BCL2 protein] (PMID 21262251)
- Carvedilol inhibits the reaction [Potassium Dichromate results in decreased expression of BCL2 protein] (PMID 25245570)
- [Potassium Dichromate results in increased abundance of chromium hexavalent ion] which results in decreased expression of BCL2 protein (PMID 30974164, 35307491, 36849043)
- [6-chloro-2,3,4,9-tetrahydro-1H-carbazole-1-carboxamide co-treated with [Potassium Dichromate results in increased abundance of chromium hexavalent ion]] results in decreased expression of BCL2L1 protein (PMID 35307491)
- Ascorbic Acid inhibits the reaction [Potassium Dichromate results in decreased expression of BCL2L1 protein] (PMID 21262251)
- [Potassium Dichromate results in increased abundance of chromium hexavalent ion] which results in decreased expression of BCL2L1 protein (PMID 35307491)
- [Potassium Dichromate results in increased abundance of chromium hexavalent ion] which results in increased expression of BECN1 protein (PMID 36849043)
- [Potassium Dichromate results in increased abundance of chromium hexavalent ion] which results in increased cleavage of CASP12 protein (PMID 30974164)
- 6-chloro-2,3,4,9-tetrahydro-1H-carbazole-1-carboxamide promotes the reaction [[Potassium Dichromate results in increased abundance of chromium hexavalent ion] which results in increased cleavage of CASP3 protein] (PMID 35307491)
- Acetylcysteine inhibits the reaction [Potassium Dichromate results in increased activity of CASP3 protein] (PMID 18547707)
- Ascorbic Acid inhibits the reaction [Potassium Dichromate results in increased cleavage of CASP3 protein] (PMID 21262251)
- Carvedilol inhibits the reaction [Potassium Dichromate results in increased cleavage of CASP3 protein] (PMID 25245570)
- [Potassium Dichromate results in increased abundance of chromium hexavalent ion] promotes the reaction [6-chloro-2,3,4,9-tetrahydro-1H-carbazole-1-carboxamide results in increased cleavage of CASP3 protein] (PMID 35307491)
- [Potassium Dichromate results in increased abundance of chromium hexavalent ion] which results in increased cleavage of CASP3 protein (PMID 35307491, 36849043)
- Ascorbic Acid inhibits the reaction [Potassium Dichromate results in decreased activity of CAT protein] (PMID 17822687, 23470461)
- Ascorbic Acid inhibits the reaction [Potassium Dichromate results in decreased expression of CAT mRNA] (PMID 23470461)
- Carvedilol inhibits the reaction [Potassium Dichromate results in decreased activity of CAT protein] (PMID 25245570)
- Deferoxamine inhibits the reaction [Potassium Dichromate results in decreased activity of CAT protein] (PMID 22115772)
- Fenitrothion promotes the reaction [Potassium Dichromate results in decreased expression of CAT protein] (PMID 30578656)
- Melatonin inhibits the reaction [Potassium Dichromate results in decreased activity of CAT protein] (PMID 9194422)
- Plant Extracts inhibits the reaction [Fenitrothion promotes the reaction [Potassium Dichromate results in decreased expression of CAT protein]] (PMID 30578656)
- Plant Extracts inhibits the reaction [Potassium Dichromate promotes the reaction [Fenitrothion results in decreased expression of CAT protein]] (PMID 30578656)
- Plant Extracts inhibits the reaction [Potassium Dichromate results in decreased activity of CAT protein] (PMID 18548744, 22972417)
- Plant Extracts inhibits the reaction [Potassium Dichromate results in decreased expression of CAT protein] (PMID 30578656)
- Potassium Dichromate promotes the reaction [Fenitrothion results in decreased expression of CAT protein] (PMID 30578656)
- Potassium Dichromate results in decreased expression of and results in decreased activity of CAT protein (PMID 15854231)
- [Potassium Dichromate results in increased abundance of chromium hexavalent ion] which results in decreased activity of CAT protein (PMID 28988497)
- pycnogenols inhibits the reaction [Potassium Dichromate results in decreased activity of CAT protein] (PMID 19665454)
- S-allylcysteine inhibits the reaction [Potassium Dichromate results in decreased activity of CAT protein] (PMID 18548744)
- S-allylcysteine inhibits the reaction [[Potassium Dichromate results in increased abundance of chromium hexavalent ion] which results in decreased activity of CAT protein] (PMID 28988497)
- Selenium inhibits the reaction [Potassium Dichromate results in decreased activity of CAT protein] (PMID 19913299)
- Selenium inhibits the reaction [Potassium Dichromate results in increased activity of CAT protein] (PMID 20494564)
- Vitamin E inhibits the reaction [Potassium Dichromate results in decreased activity of CAT protein] (PMID 20079796)
- Acetylcysteine inhibits the reaction [Potassium Dichromate results in decreased expression of CCND1 protein] (PMID 18563748)
- [Fenitrothion co-treated with Potassium Dichromate] results in increased expression of CD68 protein (PMID 30578656)
- Plant Extracts inhibits the reaction [[Fenitrothion co-treated with Potassium Dichromate] results in increased expression of CD68 protein] (PMID 30578656)
- Plant Extracts inhibits the reaction [Potassium Dichromate results in increased expression of CD68 protein] (PMID 30578656)
- alpha-Tocopherol inhibits the reaction [Potassium Dichromate affects the localization of CLDN2 protein] (PMID 19766176)
- [Potassium Dichromate results in increased abundance of chromium hexavalent ion] which results in increased activity of CTSD protein (PMID 28988497)
- S-allylcysteine inhibits the reaction [[Potassium Dichromate results in increased abundance of chromium hexavalent ion] which results in increased activity of CTSD protein] (PMID 28988497)
- [Potassium Dichromate results in increased abundance of chromium hexavalent ion] which results in decreased expression of CYP11A1 protein (PMID 33675932)
- [Potassium Dichromate results in increased abundance of chromium hexavalent ion] which results in decreased expression of CYP17A1 protein (PMID 33675932)
- [Potassium Dichromate results in increased abundance of chromium hexavalent ion] which affects the expression of CYP19A1 protein (PMID 38532648)
- [Potassium Dichromate results in increased abundance of chromium hexavalent ion] which results in decreased expression of CYP19A1 protein (PMID 33675932)
- [Potassium Dichromate results in increased abundance of chromium hexavalent ion] which results in increased expression of DDIT3 protein (PMID 30974164)
- Curcumin inhibits the reaction [Potassium Dichromate results in increased expression of DNM1L protein] (PMID 32980475)
- [Potassium Dichromate results in increased abundance of chromium hexavalent ion] which results in increased expression of DNM1L mRNA (PMID 36849043)
- [Potassium Dichromate results in increased abundance of chromium hexavalent ion] which results in increased expression of DNM1L protein (PMID 36849043)
- [Potassium Dichromate results in increased abundance of chromium hexavalent ion] which results in decreased expression of ESR1 protein (PMID 33675932)
- [Potassium Dichromate results in increased abundance of chromium hexavalent ion] which affects the expression of ESR2 protein (PMID 33675932)
- [Potassium Dichromate results in increased abundance of chromium hexavalent ion] which results in increased expression of ESR2 protein (PMID 38532648)
- Ascorbic Acid inhibits the reaction [Potassium Dichromate results in increased expression of FSHB protein] (PMID 23470461)
- Fenitrothion promotes the reaction [Potassium Dichromate results in increased secretion of FSHB protein] (PMID 30578656)
- Plant Extracts inhibits the reaction [Fenitrothion promotes the reaction [Potassium Dichromate results in increased secretion of FSHB protein]] (PMID 30578656)
- Plant Extracts inhibits the reaction [Potassium Dichromate promotes the reaction [Fenitrothion results in increased secretion of FSHB protein]] (PMID 30578656)
- Plant Extracts inhibits the reaction [Potassium Dichromate results in increased secretion of FSHB protein] (PMID 30578656)
- Potassium Dichromate promotes the reaction [Fenitrothion results in increased secretion of FSHB protein] (PMID 30578656)
- [Potassium Dichromate results in increased abundance of chromium hexavalent ion] which results in increased expression of FSHB protein (PMID 33675932)
- Vitamin E inhibits the reaction [Potassium Dichromate results in increased expression of FSHB protein] (PMID 20079796)
- Ascorbic Acid inhibits the reaction [Potassium Dichromate results in decreased expression of FSHR mRNA] (PMID 23470461)
- Ascorbic Acid inhibits the reaction [Potassium Dichromate results in decreased expression of FSHR protein] (PMID 23470461)
- [Potassium Dichromate results in increased abundance of chromium hexavalent ion] which results in decreased expression of FSHR protein (PMID 33675932)
- [Potassium Dichromate results in increased abundance of chromium hexavalent ion] which results in decreased expression of GATA4 protein (PMID 38532648)
- [Zinc co-treated with Copper co-treated with Manganese co-treated with Potassium Dichromate co-treated with Nickel co-treated with Cadmium co-treated with Lead co-treated with Mercury] affects the expression of GGT1 protein (PMID 30090589)
- [Potassium Dichromate results in increased abundance of chromium hexavalent ion] which results in increased activity of GLB1 protein (PMID 28988497)
- S-allylcysteine inhibits the reaction [[Potassium Dichromate results in increased abundance of chromium hexavalent ion] which results in increased activity of GLB1 protein] (PMID 28988497)
- Ascorbic Acid inhibits the reaction [Potassium Dichromate results in decreased expression of GLRX mRNA] (PMID 23470461)
- [Potassium Dichromate results in increased abundance of chromium hexavalent ion] which results in decreased expression of GNRH1 protein (PMID 38532648)
- [Potassium Dichromate results in increased abundance of chromium hexavalent ion] which results in increased expression of GNRHR protein (PMID 38532648)
- [Potassium Dichromate results in increased abundance of chromium hexavalent ion] which results in increased activity of GPT protein (PMID 28988497, 30974164)
- S-allylcysteine inhibits the reaction [[Potassium Dichromate results in increased abundance of chromium hexavalent ion] which results in increased activity of GPT protein] (PMID 28988497)
- Ascorbic Acid inhibits the reaction [Potassium Dichromate results in decreased activity of GSR protein] (PMID 23470461)
- Ascorbic Acid inhibits the reaction [Potassium Dichromate results in decreased expression of GSR mRNA] (PMID 23470461)
- Deferoxamine inhibits the reaction [Potassium Dichromate results in decreased activity of GSR protein] (PMID 22115772)
- Fenitrothion promotes the reaction [Potassium Dichromate results in decreased expression of GSR protein] (PMID 30578656)
- Plant Extracts inhibits the reaction [Fenitrothion promotes the reaction [Potassium Dichromate results in decreased expression of GSR protein]] (PMID 30578656)
- Plant Extracts inhibits the reaction [Potassium Dichromate promotes the reaction [Fenitrothion results in decreased expression of GSR protein]] (PMID 30578656)
- Plant Extracts inhibits the reaction [Potassium Dichromate results in decreased expression of GSR protein] (PMID 30578656)
- Potassium Dichromate promotes the reaction [Fenitrothion results in decreased expression of GSR protein] (PMID 30578656)
- Potassium Dichromate promotes the reaction [GSR protein results in increased oxidation of NADP] (PMID 19167472)
- [Potassium Dichromate results in increased abundance of chromium hexavalent ion] which results in decreased activity of GSR protein (PMID 28988497)
- S-allylcysteine inhibits the reaction [[Potassium Dichromate results in increased abundance of chromium hexavalent ion] which results in decreased activity of GSR protein] (PMID 28988497)
- Ascorbic Acid inhibits the reaction [Potassium Dichromate results in decreased expression of GSTA4 mRNA] (PMID 23470461)
- Ascorbic Acid inhibits the reaction [Potassium Dichromate results in decreased expression of GSTM1 mRNA] (PMID 23470461)
- Ascorbic Acid inhibits the reaction [Potassium Dichromate results in decreased expression of GSTM2 mRNA] (PMID 23470461)
- [Potassium Dichromate results in increased abundance of chromium hexavalent ion] which results in increased activity of GUSB protein (PMID 28988497)
- S-allylcysteine inhibits the reaction [[Potassium Dichromate results in increased abundance of chromium hexavalent ion] which results in increased activity of GUSB protein] (PMID 28988497)
- [Potassium Dichromate results in increased abundance of chromium hexavalent ion] which results in increased expression of HIF1A protein (PMID 30974164)
- [Potassium Dichromate results in increased abundance of chromium hexavalent ion] which results in decreased expression of HMOX1 mRNA (PMID 36849043)
- [Potassium Dichromate results in increased abundance of chromium hexavalent ion] which results in decreased expression of HMOX1 protein (PMID 36849043)
- [Potassium Dichromate results in increased abundance of chromium hexavalent ion] which results in increased expression of HSPA5 protein (PMID 30974164)
- [Potassium Dichromate results in increased abundance of chromium hexavalent ion] which results in decreased expression of KISS1 protein (PMID 38532648)
- [Potassium Dichromate results in increased abundance of chromium hexavalent ion] which results in increased expression of LHB protein (PMID 33675932)
- Vitamin E inhibits the reaction [Potassium Dichromate results in decreased expression of LHB protein] (PMID 20079796)
- Potassium Dichromate results in increased expression of and results in increased lipidation of MAP1LC3B protein (PMID 36416502)
- [alpha-Tocopherol affects the activity of MAPK1 protein] which results in decreased susceptibility to Potassium Dichromate (PMID 19766176)
- Ascorbic Acid inhibits the reaction [Potassium Dichromate affects the localization of MAPK1 protein modified form] (PMID 21262251)
- U 0126 inhibits the reaction [Potassium Dichromate results in increased phosphorylation of MAPK1 protein] (PMID 21262251)
- [alpha-Tocopherol affects the activity of MAPK3 protein] which results in decreased susceptibility to Potassium Dichromate (PMID 19766176)
- Ascorbic Acid inhibits the reaction [Potassium Dichromate affects the localization of MAPK3 protein modified form] (PMID 21262251)
- U 0126 inhibits the reaction [Potassium Dichromate results in increased phosphorylation of MAPK3 protein] (PMID 21262251)
- Ascorbic Acid inhibits the reaction [Potassium Dichromate results in decreased expression of MDM2 protein] (PMID 21262251)
- [Potassium Dichromate results in increased abundance of chromium hexavalent ion] which results in decreased expression of MFN2 mRNA (PMID 36849043)
- [Potassium Dichromate results in increased abundance of chromium hexavalent ion] which results in decreased expression of MFN2 protein (PMID 36849043)
- Plant Extracts promotes the reaction [Potassium Dichromate results in increased expression of NFE2L2 protein] (PMID 18548744)
- [Potassium Dichromate results in increased abundance of chromium hexavalent ion] which results in decreased expression of NFE2L2 mRNA (PMID 36849043)
- [Potassium Dichromate results in increased abundance of chromium hexavalent ion] which results in decreased expression of NFE2L2 protein (PMID 36849043)
- S-allylcysteine promotes the reaction [Potassium Dichromate results in increased expression of NFE2L2 protein] (PMID 18548744)
- Carvedilol inhibits the reaction [Potassium Dichromate results in increased expression of NOS2 protein] (PMID 25245570)
- [Potassium Dichromate results in increased abundance of chromium hexavalent ion] which results in increased expression of NOS2 protein (PMID 28988497)
- S-allylcysteine inhibits the reaction [[Potassium Dichromate results in increased abundance of chromium hexavalent ion] which results in increased expression of NOS2 protein] (PMID 28988497)
- [Potassium Dichromate results in increased abundance of chromium hexavalent ion] which results in decreased expression of NQO1 mRNA (PMID 36849043)
- [Potassium Dichromate results in increased abundance of chromium hexavalent ion] which results in decreased expression of NQO1 protein (PMID 36849043)
- Ascorbic Acid inhibits the reaction [Potassium Dichromate results in increased cleavage of PARP1 protein] (PMID 21262251)
- [Potassium Dichromate results in increased abundance of chromium hexavalent ion] which results in decreased expression of POU1F1 protein (PMID 38532648)
- Curcumin inhibits the reaction [Potassium Dichromate results in decreased expression of PPARGC1A protein] (PMID 32980475)
- [Potassium Dichromate results in increased abundance of chromium hexavalent ion] which results in decreased expression of PPARGC1A mRNA (PMID 36849043)
- [Potassium Dichromate results in increased abundance of chromium hexavalent ion] which results in decreased expression of PPARGC1A protein (PMID 36849043)
- Ascorbic Acid inhibits the reaction [Potassium Dichromate results in decreased expression of PRDX3 mRNA] (PMID 23470461)
- [Potassium Dichromate results in increased abundance of chromium hexavalent ion] which results in decreased expression of PRLR protein (PMID 33675932)
- Carvedilol inhibits the reaction [Potassium Dichromate affects the localization of RELA protein] (PMID 25245570)
- [Potassium Dichromate results in increased abundance of chromium hexavalent ion] which results in increased expression of RELA protein (PMID 28988497)
